RHEA:30723: benzoyl-CoA reductase

Enzyme classification: EC 1.3.7.8, benzoyl-CoA reductase
Equation: A + NH4(+) + 2 ADP + 2 phosphate + H(+) = hydroxylamine + AH2 + 2 ATP + H2O
Left side:
- A [hydrogen acceptor]: CHEBI:13193; formula R, charge 0; SMILES *
- NH4(+) [ammonium]: CHEBI:28938; formula H4N, charge 1; SMILES [NH4+]
- H(+) [hydron]: CHEBI:15378; formula H, charge 1; SMILES [H+]
- 2 x ADP [ADP(3−)]: CHEBI:456216; formula C10H12N5O10P2, charge -3; SMILES Nc1ncnc2c1ncn2[C@@H]1O[C@H](COP(=O)([O-])OP(=O)([O-])[O-])[C@@H](O)[C@H]1O
- 2 x phosphate [hydrogenphosphate]: CHEBI:43474; formula HO4P, charge -2; SMILES O=P([O-])([O-])O
Right side:
- hydroxylamine: CHEBI:15429; formula H3NO, charge 0; SMILES NO
- AH2 [hydrogen donor]: CHEBI:17499; formula H2R, charge 0; SMILES [H]*[H]
- H2O [water]: CHEBI:15377; formula H2O, charge 0; SMILES O
- 2 x ATP [ATP(4−)]: CHEBI:30616; formula C10H12N5O13P3, charge -4; SMILES Nc1ncnc2c1ncn2[C@@H]1O[C@H](COP(=O)([O-])OP(=O)([O-])OP(=O)([O-])[O-])[C@@H](O)[C@H]1O
Reaction SMILES (left to right): *.[H][N+]([H])([H])[H].NC1=NC=NC2=C1N=CN2[C@@H]1O[C@H](COP(=O)([O-])OP(=O)([O-])[O-])[C@@H](O)[C@H]1O.NC1=NC=NC2=C1N=CN2[C@@H]1O[C@H](COP(=O)([O-])OP(=O)([O-])[O-])[C@@H](O)[C@H]1O.O=P([O-])([O-])O.O=P([O-])([O-])O.[H+]>>NO.[H]*[H].NC1=NC=NC2=C1N=CN2[C@@H]1O[C@H](COP(=O)([O-])OP(=O)([O-])OP(=O)([O-])[O-])[C@@H](O)[C@H]1O.NC1=NC=NC2=C1N=CN2[C@@H]1O[C@H](COP(=O)([O-])OP(=O)([O-])OP(=O)([O-])[O-])[C@@H](O)[C@H]1O.[H]O[H]
Status: approved, chemically balanced.

Literature: PMID:20578740, PMID:8575453
